Organisms with evidence: Astragalus mongholicus, Medicago truncatula, Cicer arietinum, Glycyrrhiza echinata, Lathyrus oleraceus, Medicago sativa, Glycine max
Source: MetaCyc
The source copy stores no step order; order and directions below are inferred from shared metabolites.

Steps:
1. UDP-α-D-glucose + formononetin => H+ + ononin + UDP (EC 2.4.1.170)
   enzyme: isoflavone-7-O-glucosyltransferase, gene not recorded
   follows step 4
2. ononin + malonyl-CoA => formononetin-7-O-glucoside-6''-malonate + coenzyme A (EC 2.3.1.115)
   enzyme: isoflavone-7-O-glucoside-6''-O-malonyltranferase, gene not recorded
   follows step 3
3. formononetin-7-O-glucoside-6''-malonate + H2O => H+ + malonate + ononin
   enzyme: isoflavone-7-O-glucoside-6''-O-malonate malonyltransferase, gene not recorded; activated by citrate, D-threo-isocitrate, malonate, succinate; inhibited by Hg2+, p-hydroxymercuribenzoate
4. ononin + H2O => formononetin + D-glucopyranose (EC 3.2.1.62)
   enzyme: isoflavone-7-O-glucoside β-glucosidase, gene not recorded; inhibited by Hg2+
   enzyme: isoflavone-7-O-glucoside β-glucosidase, gene not recorded
   follows step 1
5. formononetin + oxygen + a reduced [NADPH-hemoprotein reductase] => calycosin + H2O + an oxidized [NADPH-hemoprotein reductase] (EC 1.14.14.88)
   enzyme: isoflavone 3'-hydroxylase, gene not recorded; inhibited by juglone, BAS 110, tetcyclacis
   enzyme: formononetin 3'-hydroxylase [Astragalus mongholicus], encoded by I3'H (Q2ENF7)
   enzyme: formononetin,NADPH:oxygen oxidoreductase (2-hydroxylating), gene not recorded (protein isoflavone 3'-hydroxylase)
   enzyme: formononetin,NADPH:oxygen oxidoreductase (2-hydroxylating) [Medicago truncatula], encoded by CYP81E9; located in perinuclear space, endoplasmic reticulum
6. calycosin + a reduced [NADPH-hemoprotein reductase] + oxygen => pseudobaptigenin + an oxidized [NADPH-hemoprotein reductase] + 2 H2O (EC 1.14.19.63)
   enzyme: pseudobaptigenin synthase, gene not recorded; inhibited by plumbagin, juglone, ketoconazole
7. pseudobaptigenin + a reduced [NADPH-hemoprotein reductase] + oxygen => 2'-hydroxypseudobaptigenin + an oxidized [NADPH-hemoprotein reductase] + H2O (EC 1.14.14.89)
   enzyme: pseudobaptigenin 2'-hydroxylase, gene not recorded (protein isoflavone 2'-hydroxylase)
   enzyme: pseudobaptigenin,NADPH:oxygen oxidoreductase (2-hydroxylating), gene not recorded (protein isoflavone 2'-hydroxylase)
   enzyme: isoflavone 2'-hydroxylase, gene not recorded
   enzyme: pseudobaptigenin 2'-hydroxylase [Cicer arietinum], encoded by CYP81E3
   enzyme: pseudobaptigenin 2'-hydroxylase [Medicago truncatula], encoded by CYP81E7; located in perinuclear space, endoplasmic reticulum
   enzyme: pseudobaptigenin 2'-hydroxylase [Glycyrrhiza echinata], encoded by CYP81E1
8. 2'-hydroxypseudobaptigenin + NADPH + H+ => (3R)-sophorol + NADP+ (EC 1.3.1.45)
   enzyme: isoflavone reductase, gene not recorded
   enzyme: isoflavone reductase [Pisum sativum], encoded by IFR
9. (3R)-sophorol + NADPH + H+ => (3R,4R)-3-(6-hydroxy-1,3-benzodioxol-5-yl)-3,4-dihydro-2H-chromene-4,7-diol + NADP+ (EC 1.1.1.348)
   enzyme: (-)-sophorol reductase [Pisum sativum], encoded by SOR (Q9ZPK2)
   enzyme: pterocarpan synthase, gene not recorded
10. (3R,4R)-3-(6-hydroxy-1,3-benzodioxol-5-yl)-3,4-dihydro-2H-chromene-4,7-diol => (-)-maackiain + H2O (EC 4.2.1.139)
   enzyme: cis-(-)-7,2'-dihydroxy-4',5'-methylenedioxyisoflavanol dehydratase, gene not recorded
   enzyme: cis-(-)-7,2'-dihydroxy-4',5'-methylenedioxyisoflavanol (DMDI) dehydratase, gene not recorded (protein cis-(-)-7,2'-dihydroxy-4',5'-methylenedioxyisoflavanol dehydratase)
11. formononetin + a reduced [NADPH-hemoprotein reductase] + oxygen => 2-hydroxyformononetin + an oxidized [NADPH-hemoprotein reductase] + H2O (EC 1.14.14.89)
   enzyme: isoflavone 2'-hydroxylase, gene not recorded
   enzyme: formononetin 2'-hydroxylase, gene not recorded (protein isoflavone 2'-hydroxylase)
   enzyme: formononetin 2'-hydroxylase [Medicago truncatula], encoded by CYP81E7; located in perinuclear space, endoplasmic reticulum
   enzyme: formononetin 2'-hydroxylase [Glycyrrhiza echinata], encoded by CYP81E1
   enzyme: formononetin 2'-hydroxylase [Cicer arietinum], encoded by CYP81E3
   follows step 4
12. 2-hydroxyformononetin + NADPH + H+ <=> (3R)-vestitone + NADP+ (EC 1.3.1.45)
   enzyme: isoflavone reductase [Medicago sativa], encoded by pIFRalf1 (P52575)
   enzyme: isoflavone reductase, gene not recorded
13. (3R)-vestitone + NADPH + H+ => (3R,4R)-7,2'-dihydroxy-4'-methoxyisoflavanol + NADP+ (EC 1.1.1.348)
   enzyme: pterocarpan synthase, gene not recorded
   enzyme: vestitone reductase [Medicago sativa], encoded by pVR1 (Q40316); inhibited by (3R)-vestitone
14. (3R,4R)-7,2'-dihydroxy-4'-methoxyisoflavanol => (-)-medicarpin + H2O (EC 4.2.1.139)
   enzyme: (-)-medicarpin synthase, gene not recorded (protein pterocarpan synthase)
   enzyme: 7,2'-dihydroxy-4'-methoxy-isoflavanol dehydratase, gene not recorded
   enzyme: 7,2'-dihydroxy-4'-methoxy-isoflavanol dehydratase [Glycyrrhiza echinata], encoded by PTS1
   enzyme: 7,2'-dihydroxy-4'-methoxy-isoflavanol dehydratase [Glycine max], encoded by PTS1

Genes (10): I3'H, CYP81E9, CYP81E3, CYP81E7, CYP81E1, IFR, SOR, pIFRalf1, pVR1, PTS1

The pathway described above is: superpathway of formononetin derivative biosynthesis

Identifier: PWY-5717
Sub-pathways: formononetin conjugates interconversion; (-)-maackiain biosynthesis; (-)-medicarpin biosynthesis
Expected taxonomic range: Fabaceae
